Drug: Cefroxadine (USAN)
KEGG drug D01528
Also called: Cefthan-DS (TN)

Properties
* Formula: C16H19N3O5S
* Exact mass: 365.1045
* Mol weight: 365.41

Efficacy
* Antibacterial, Cell wall biosynthesis inhibitor

Targets
* penicillin binding protein

Pathways of the targets
* Peptidoglycan biosynthesis (ko00550)

Class
* Antibacterial
* DG01710  beta-Lactam antibiotic
* DG01714  Cephalosporin skeleton group
* DG01488  Cephem
* DG01774  First-generation cephalosporin

Classification
* Anatomical Therapeutic Chemical (ATC) classification > J ANTIINFECTIVES FOR SYSTEMIC USE > J01 ANTIBACTERIALS FOR SYSTEMIC USE > J01D OTHER BETA-LACTAM ANTIBACTERIALS > J01DB First-generation cephalosporins > J01DB11 Cefroxadine
* Drug groups > Antibacterial > DG01710  beta-Lactam antibiotic > DG01714  Cephalosporin skeleton group > DG01488  Cephem > DG00555  Cefroxadine
* Drug groups > Antibacterial > DG01774  First-generation cephalosporin > DG00555  Cefroxadine
* Antimicrobials > Antibacterials > Cell wall biosynthesis inhibitor, beta-lactam > First-generation cephalosporin

Comment
* Same as: C12979
* ATC code: J01DB11
* Chemical structure group: DG00555
* Product (DG00555): D05026<JP>

Cross-references
* CAS: 51762-05-1
* PubChem: 7848591
* ChEBI: 31379
* LigandBox: D01528
* NIKKAJI: J3.191G
